MNXR202142: reaction in the MetaNetX namespace

Reaction: CDP + N-acetyl-beta-D-glucosamine 6-phosphate + H(+) = CTP + N-acetyl-D-glucosamine
Mass and charge balanced.

The same reaction in each source database:
- Rhea 74651: N-acetyl-D-glucosamine + CTP = N-acetyl-D-glucosamine 6-phosphate + CDP + H(+)
